Pathway figure: Basic mechanisms of peripheral nerve injury and treatment via electrical stimulation
Paper: Basic mechanisms of peripheral nerve injury and treatment via electrical stimulation. Xiao-Lei Chu, et al. Neural Regen Res. 2022 Oct;17(10):2185-2193. PMC9083151, F1

Caption: Electrical stimulation elevates peripheral nerve regeneration-associated genes within the neuronal cell body.ES increased brain-derived neurotrophic factor (BDNF) and tropomyosin receptor kinase B (TrkB), which upregulates the expression of cyclic AMP (cAMP) through a Ca2+-dependent mechanism. The signal Ras-mitogen activated protein kinase (Ras/MAPK) pathway, which is essential for the neurophin-induced differentiation of neuronal cells, is activated by BDNF as well. Ras, which is stimulated by the trkB receptor, also causes activation of kinases phosphatidylinositol 3-kinase/Akt (PI3K/Akt). The different neurotrophin signaling pathways activated by cAMP response element-binding protein (CREB) converge at the level of transcription in the nucleus. CREB induces increased expression of regeneration-associated genes such as growth-associated protein-43 (GAP-43), which promotes axonal sprouting and prevents growth cone collapse, and Tα1 tubulin, which is an integral protein for cytoskeletal assembly. See the text in the section “Staggered axonal regeneration” for a detailed description.
